A compound

[Properties]
- Formula: C6H10NO5P
- Exact mass: 207.0297
- Mol weight: 207.12

[Reactions]
- (5-Formylfuran-3-yl)methyl phosphate + L-Alanine <=> this compound + Pyruvate (R11038, EC 2.6.1.108)
- this compound + ATP <=> [5-(Aminomethyl)furan-3-yl]methyl diphosphate + ADP (R11039, EC 2.7.4.31)

[Pathways]
- Methane metabolism (map00680)
- Metabolic pathways (map01100)
- Biosynthesis of cofactors (map01240)

[Modules]
- Methanofuran biosynthesis (M00935)

The compound described above: [5-(Aminomethyl)furan-3-yl]methyl phosphate
KEGG compound C21068
Also called: 5-(Aminomethyl)-3-furanmethanol phosphate

[Cross-references]
- PubChem: 295369330
